transport protein TatC (tatC, PA5070); also called yigU; mttB

Organism: Pseudomonas aeruginosa PAO1
Location: Cytoplasmic Membrane
General function: protein transport by the Tat complex
Specific function: protein transmembrane transporter activity, protein transmembrane transporter activity